# FabR regulon

Organism: Shewanella piezotolerans WP3
Source: RegPrecise 3
Regulator type: Transcription factor
Regulation mode: repressor
Size: 13 genes in 9 operons
Method: comparative genomics reconstruction; positions are relative to the first gene's start codon

Regulated operons:
- hylII. Site: AGCTAACACGTGTACGCT at -130 (score 6.3). Genes: hylII (swp_2328): COG1272: Predicted membrane protein hemolysin III homolog.
- lcfE. Site: GCGGAACACTTGTAAGCT at -121 (score 4.6). Genes: lcfE (swp_0114): Long-chain-fatty-acid--CoA ligase (EC 6.2.1.3).
- fadL. Site: AGCGTACATCTGTACGCT at -316 (score 6.3). Genes: fadL (swp_3153): Long-chain fatty acid transport protein.
- plsC-rraB. Site: AGGCTACATGTGTAAACT at -116 (score 4.6). Genes: plsC (swp_0559): 1-acyl-sn-glycerol-3-phosphate acyltransferase (EC 2.3.1.51); rraB (swp_0560): Ribonuclease E inhibitor RraB.
- pfaR-pfaA-pfaB-pfaC. Site: AGCTTACATCTGTTCACT at -207 (score 5.4). Genes: pfaR (swp_3549): transcriptional regulator for synthesis of eicosapentaenoic acid, PfaR; pfaA (swp_3550): omega-3 polyunsaturated fatty acid synthase subunit, PfaA; pfaB (swp_3551): omega-3 polyunsaturated fatty acid synthase subunit, PfaB; pfaC (swp_3553): omega-3 polyunsaturated fatty acid synthase subunit, PfaC.
- fadE3. Site: AGAGTACAGGCGTAAGCT at -155 (score 5.3). Genes: fadE3 (swp_3422): Acyl-CoA dehydrogenase, short-chain specific (EC 1.3.99.2).
- fabR. Site: AGCGTACAGCTGTACGCT at -118 (score 6.4). Genes: fabR (swp_0205): Unsaturated fatty acid biosythesis repressor FabR, TetR family.
- fabA. Site: AGCGTACACGTGTTCGCT at -55 (score 6.4). Genes: fabA (swp_2802): 3-hydroxydecanoyl-[acyl-carrier-protein] dehydratase (EC 4.2.1.60).
- OLE1. Site: AGCGTACAGCTGTACGCT at -40 (score 6.4). Genes: OLE1 (swp_0204): Fatty acid desaturase (EC 1.14.19.1).

Biological process: Fatty acid biosynthesis
Effector: Unsaturated acyl-ACP; Unsaturated acyl-CoA
Regulator family: TetR
Regulator locus tag: swp_0205
Regulog: FabR - Shewanellaceae
